# COX1 pre-assembly complex
Organism: Saccharomyces cerevisiae S288C
Complex Portal accession: CPX-1423
Also called: COA complex D5

Binds to and stabilizes COX1 (P00401) during the assembly of mitochondrial respiratory chain complex IV/cytochrome C oxidase (CPX-1721/CPX-1722). The process is probably catalyzed by assembly chaperones such as SHY1 (P53266) and COA1 (P40452). The complex also acts to trap the COX1-mRNA-specific translational activator, MSS51, thus rendering it incompetent to support translation of COX1. On further maturation of the assembly intermediate, MSS51 dissociates and can stimulate further rounds of COX1 mRNA translation.

Gene Ontology: protein stabilization (GO:0050821); negative regulation of mitochondrial translation (GO:0070130); mitochondrial respiratory chain complex IV assembly (GO:0033617); mitochondrion (GO:0005739); mitochondrial inner membrane (GO:0005743)

Components:
1. SSC1 (Import motor subunit, mitochondrial, UniProt P0CS90)
2. MSS51 (Protein MSS51, mitochondrial, UniProt P32335)
3. COX14 (Cytochrome c oxidase assembly protein COX14, UniProt P39103)
4. COA3 (Cytochrome c oxidase assembly factor 3, mitochondrial, UniProt Q3E7B2)

Evidence: biological system reconstruction evidence based on inference from background scientific knowledge used in manual assertion (ECO:0005547)
References: PMID 21068384